Pathway figure: Genomic signatures of artificial selection in the Pacific oyster, Crassostrea gigas
Paper: Genomic signatures of artificial selection in the Pacific oyster, Crassostrea gigas . Boyang Hu, et al. Evol Appl. 2022 Apr;15(4):618-630. PMC9046764, F6
Automatic matches of the figure's words to Homo sapiens gene names (unchecked): ITGB3, ATF2, ATF6, FST, EGFR, DUSP3, CDC42, MAP4K3, WNT2, FZD4, BIRC2, CDK4, CASP9, CASP8, WNT2B, NOTUM, SMAD2, SMAD3, SMAD4
Automatic matches of the figure's words to Mus musculus gene names (unchecked): Itgb3, Atf6, Rf, Fst, Ang2, Egfr, ras, Dusp3, Cdc42, Map4k3, Wnt2, Fzd4, Birc2, Cdk4, Casp9, Casp8, Wnt2b, Notum, Smad2, Smad3, Smad4

Caption: Schematic diagram of candidate genes from growth‐related pathways under artificial selection. Candidate genes were selected by F st, XP‐CLR, and both F st and XP‐CLR in the comparison between fast‐growing RF strain and wild RY population were marked with green, yellow, and rose colors, respectively. In the comparison between fast‐growing ZF strain and wild ZY population, blue, purple, and brown colors were used to represent the candidate genes identified by F st, XP‐CLR, and both F st and XP‐CLR, respectively. Candidate genes with selection in both comparisons were shown in red. Additionally, the components of signaling pathway, not selected, were colored gray. The detailed information of the candidate genes was listed in Table
